Organism: Streptococcus pyogenes MGAS10750
EC: 5.3.1.6
Specific function: Catalyzes the reversible conversion of ribose-5-phosphate to ribulose 5-phosphate.
Domains: Rib_5-P_isom_A (PF06026)

Associated metabolites:
ribose-5-phosphate

Pathways:
Biosynthesis of amino acids (map01230); Biosynthesis of secondary metabolites (map01110); Carbon metabolism (map01200); Microbial metabolism in diverse environments (map01120); Pentose phosphate pathway (map00030)

Gene Ontology:
Biological process: pentose-phosphate shunt, non-oxidative branch
Molecular function: ribose-5-phosphate isomerase activity

References:
PMID 16636287

Protein: Ribose-5-phosphate isomerase A (gene RPIA, UniProt Q1J737, HMDBP14162); also called Phosphoriboisomerase A, PRI